3-sulfanylhexan-1-ol-[Cys] conjugate (cpd35251) in ModelSEED biochemistry

formula C9H19NO3S, charge 0, mass 221.314; SMILES CCCC(CCO)SC[C@H]([NH3+])C(=O)[O-]; InChIKey GTJBXOQYHBJVCS-MQWKRIRWSA-N

Synonyms: S-(1-hydroxyhexan-3-yl)-L-cysteine; S-(6-hydroxyhexan-4-yl)-L-cysteine; S-3-(hexan-1-ol)-L-cysteine; S-3-(hexan-1-ol)-L-cysteine zwitterion

MetaCyc CPD-21118; ChEBI 156140

Formed in:
- H2O + 3-sulfanylhexan-1-ol-[CysGly] conjugate <=> Glycine + 3-sulfanylhexan-1-ol-[Cys] conjugate (rxn43648)
Consumed in:
- H2O + 3-sulfanylhexan-1-ol-[Cys] conjugate <=> NH3 + Pyruvate + 3-sulfanylhexan-1-ol (rxn42346)
- 3-sulfanylhexan-1-ol-[Cys] conjugate <=> Dehydroalanine + 3-sulfanylhexan-1-ol (rxn46015)